Caption: Oxytocin receptor linked signaling pathways resulting in myometrial contraction. Binding of OT to OTR activates Gα q/11 and then PLC, which hydrolyses PIP2 to InsP3 and DAG. InsP3 causes release of Ca2+ from the sarcoplasmic reticulum, while DAG activates PKC. Gα q/11 also causes activation of voltage-regulated Ca2+ channels and Ca2+ entry into the cells. Ca2+ binds to calmodulin, and the Ca2+-calmodulin complex activates MLC kinase, resulting in myometrial contraction. Both OTR and PKC activate the MAPK cascade, while OTR and MAPK result in increased cPLA2 activity. Increased cPLA2 activity and MAPK activation result in prostaglandin production, which also contributes to the contractile effect. The activation of the RhoA-ROK cascade by the OTR is another pathway that results in increased MLC phosphorylation and myometrial contraction. OT: oxytocin, OTR: oxytocin receptor, PLC: phospholipase, PIP2: phosphatidylinositol 4,5-bisphosphate, InsP3: inositol 1,4,5- triphosphate, DAG: diacylglycerol, PKC: protein kinases type C, MLC: myosin light-chain, MAPK: mitogen-activated protein kinase, cPLA2: cytosolic phospholipase A2, ROK: RhoA associated protein kinase.
Paper: The Oxytocin-Oxytocin Receptor System and Its Antagonists as Tocolytic Agents. Nikolaos Vrachnis, et al. Int J Endocrinol. 2011;2011:350546. PMC3235456, Figure 1
Pathway figure: Oxytocin receptor linked signaling pathways resulting in myometrial contraction
